Pathway figure: Redox signaling and skeletal muscle adaptation during aerobic exercise
Paper: Redox signaling and skeletal muscle adaptation during aerobic exercise. Yingsong Zhou, et al. iScience. 2024 May 17;27(5):109643. PMC11033207, F1
Candidate Homo sapiens genes, from OCR of the figure and alias matching: SOD3, AQP8, NOX4, SOD2

Caption: The primary generation of reactive oxygen and reactive nitrogen species in skeletal muscleThe main pathway of reactive oxygen and nitrogen species (RONS) in extracellular and intracellular space is exhibited. Extracellular reactive oxygen species (ROS), including O2·- and H2O2, are produced by xanthine oxidase (XO), NADPH oxidase 2/4 (NOX2/4), and superoxide dismutase 2/3 (SOD2/3). Intracellular RONS consisting of O2·-, H2O2, ·OH, ROO·, ·NO, ONOO− are generated in the different pathways, such as ETC, NOX2/4, SOD2/3, lipoxygenase (LOX), NOS, as well as their secondary metabolic reactions.
